gilteritinib-resistant FLT3 mutants

Organism: Homo sapiens
Source: Reactome R-HSA-9702590

Gilteritinib is a second-generation type I tyrosine kinase inhibitor with activity against FLT3 (reviewed in Daver et al, 2019; Hassanein et l, 2016; Lim et al, 2017; Luxkin et al, 2017). This pathway describes FLT3 mutants that are resistant to inhibition by gilteritinib.
Evidence (PubMed): 27450971, 28851395, 30651634, 29069942

Part of: Drug resistance of FLT3 mutants

Steps:

1. gilteritinib-resistant FLT3 mutants don't bind gilteritinib
Failed reaction: it does not take place, and no products form. Normal inputs: ASP2215 [cytosol] + gilteritinib-resistant FLT3 mutants [plasma membrane]
The following FLT3 mutants are resistant to inhibition by gilteritinib:
FLT3 F691L (partial: Mori et al, 2017; Tarver et al, 2020)
FLT3 F691I (partial: Mori et al, 2017)
Where:
  ASP2215 = gilteritinib [Guide to Pharmacology:8708]
  gilteritinib-resistant FLT3 mutants = any of FLT3 F691L dimer, FLT3 F691I dimer
  FLT3 F691L dimer = complex of 2 FLT3 F691L
  FLT3 F691I dimer = complex of 2 FLT3 F691I
Evidence (PubMed): 28516360, 32040554

Participating genes (1): FLT3